Organism: Symbiobacterium thermophilum (strain DSM 24528 / JCM 14929 / IAM 14863 / T)

Member: Bifunctional protein GlmU, gene glmU (STH3240), UniProt Q67JC8, EC 2.7.7.23, 2.3.1.157
  alpha-D-glucosamine 1-phosphate + acetyl-CoA = N-acetyl-alpha-D-glucosamine 1-phosphate + CoA + H(+) [RHEA:13725]
  N-acetyl-alpha-D-glucosamine 1-phosphate + UTP + H(+) = UDP-N-acetyl-alpha-D-glucosamine + diphosphate [RHEA:13509]
  Cofactors: Mg(2+)
  Location: Cytoplasm
  Evidence for the pathway: by sequence model

Pathway: LPS lipid A biosynthesis (bacterial outer membrane biogenesis) in Symbiobacterium thermophilum (strain DSM 24528 / JCM 14929 / IAM 14863 / T).
